Caption: Schematic diagram of O-GlcNAcylation and phosphorylation processes of protein and their possible pharmacological interventions. Hexosamine biosynthetic pathway (HBP) leads to UDP-GlcNAc formation and regulates O-GlcNAcylation. O-GlcNAc transferase (OGT) is inhibited by BZX2 whilst O-GlcNAcase (OGA) is inhibited by PUGNAc, Thiamet-G, NButGT and NAG-T. These OGT and OGA inhibitors are targeted to modulated O-GlcNAc levels in neurodegenerative diseases. Tricarboxylic acid (TCA) and glycolysis cycle regulate protein phosphorylation. Kinase and phosphatase regulate phosphorylation and dephosphorylation, respectively.
Paper: The Glucose Metabolic Pathway as A Potential Target for Therapeutics: Crucial Role of Glycosylation in Alzheimer’s Disease. Vidyasagar Naik Bukke, et al. Int J Mol Sci. 2020 Oct;21(20):7739. PMC7589651, F1
Pathway figure: O-GlcNAcylation and phosphorylation processes of protein and their possible pharmacological interventions
